Bile accumulation, Pathological condition leads to Activation of specific nuclear receptors, Transcriptional change
Key event relationship 248, AOP-Wiki
Upstream event: Bile accumulation, Pathological condition
Downstream event: Activation of specific nuclear receptors, Transcriptional change

Part of:
- Cholestatic Liver Injury induced by Inhibition of the Bile Salt Export Pump (ABCB11) (AOP 27)